Relations of Homo sapiens HOXC10 in Comparative Toxicogenomics Database, through Pathway Commons
Gene-to-gene relations here were derived automatically, often by joining two papers through a shared chemical. They need not mean that one gene acts on the other.

HOXC10 is affected by (+)-catechin [PMID 24763279]; 17beta-estradiol [PMID 31614463]; 2,3,7,8-tetrachlorodibenzodioxine [PMID 19574409]; 3-methylcholanthrene [PMID 20348232]; 8'-apo-beta,psi-caroten-8'-al [PMID 17034753]; CGP 52608 [PMID 28238834]; FR900359 [PMID 37730182]; Lactic Acid [PMID 30851411]; N(alpha)-methyl-L-tryptophan [PMID 31054353]; Zinc deficiency [PMID 12561611, 18356318]; aflatoxin B1 [PMID 27153756]; all-trans-retinoic acid [PMID 22262565, 33167477]; arsenite(3-) [PMID 23974009]; benzo[a]pyrene [PMID 27901495]; benzo[a]pyrene diol epoxide I [PMID 20018196]; beta-carotene [PMID 17034753]; cisplatin [PMID 27392435]; coumarin [PMID 35688186]; gallic acid [PMID 34408198]; nickel atom [PMID 24768652, 25583101]; nickel sulfate [PMID 22714537]; testosterone [PMID 33359661]; valproic acid [PMID 25979313, 29154799].
HOXC10 is in a complex with AHR; RORA.